EC 1.14.11.68: [histone H3]-trimethyl-L-lysine(27) demethylase

Class: Oxidoreductases (EC 1.-.-.-) > Acting on paired donors, with incorporation or reduction of molecular oxygen. The oxygen incorporated need not be derived from O2 (EC 1.14.-.-) > With 2-oxoglutarate as one donor, and incorporation of one atom each of oxygen into both donors (EC 1.14.11.-)
Reaction catalysed:
- N(6),N(6),N(6)-trimethyl-L-lysyl(27)-[histone H3] + 2 2-oxoglutarate + 2 O2 = N(6)-methyl-L-lysyl(27)-[histone H3] + 2 formaldehyde + 2 succinate + 2 CO2
Rhea reactions: N(6),N(6),N(6)-trimethyl-L-lysyl(27)-[histone H3] + 2 2-oxoglutarate + 2 O2 = N(6)-methyl-L-lysyl(27)-[histone H3] + 2 formaldehyde + 2 succinate + 2 CO2 (RHEA:60224)
Comments:
- Requires iron(II).
- This entry describes a group of enzymes that demethylate N-methylated L-lysine residues at position 27 of histone H3 (H3K27).
- The enzymes are dioxygenases and act by hydroxylating the methyl group, forming an unstable hemiaminal that leaves as formaldehyde.
- They can act on tri- and di-methylated forms, but have no activity with the mono-methylated form.
Cofactors recorded on its proteins: Fe(2+) (10), L-ascorbate (7)

Swiss-Prot proteins (10 in 5 organisms):
- Arabidopsis thaliana (Mouse-ear cress): JMJ30 (Q8RWR1), JMJ32 (Q0WVR4)
- Homo sapiens (Human): KDM6A (O15550), KDM6B (O15054), UTY (O14607)
- Mus musculus (Mouse): Kdm6a (O70546), Kdm6b (Q5NCY0), Uty (P79457)
- Oryza sativa subsp. japonica (Rice): JMJ705 (Q5N712)
- Pan troglodytes (Chimpanzee): UTY (Q6B4Z3)
